Candidate Homo sapiens genes, from OCR of the figure and alias matching: EGFR, TSC2, TSC1, RHEB, MTOR, MYC, FOXA1, DDR1, SRC, CDK19, FRK, CDKL5

Caption: Model of drug tolerance and adaptive resistance in response to targeted kinase inhibition. Inhibition of a specific kinase (e.g., trametinib inhibits MEK) drives remodeling of the epigenetic landscape through different transcription factors and epigenetic readers and writers depending on the inhibitor used and cellular context. Changes in the enhancer and promoter landscape drive transcriptional reprogramming of the kinome leading to upregulation of receptor tyrosine and other kinases. Kinome remodeling results in cell survival and proliferation by activating parallel proliferative pathways including the PI3K-AKT signaling pathway or through reactivation of the inhibited pathway (e.g., MEK-ERK). Pathway reactivation occurs when activity of upstream kinases is increased such that targeted inhibition is overcome in a mechanism known as adaptive bypass. Activation of parallel and/or vertical pathways compensates for the inhibited target to allow for cell survival and proliferation in a mechanism termed adaptive resistance. The rational design of combination therapies targeting each step of the adaptive resistance pathway has shown promise in clinic trials and in preclinical models including combination of MEK or KRAS(G12C) inhibitors with an allosteric inhibitor (SHP099) of the tyrosine phosphatase SHP2. Blocking adaptive resistance pathways with such combinations will be critical to making targeted kinase inhibitors have more durable responses in patients.
Paper: Adaptive chromatin remodeling and transcriptional changes of the functional kinome in tumor cells in response to targeted kinase inhibition. Michael P. East, et al. J Biol Chem. 2022 Feb;298(2):101525. PMC8888345, F2
Pathway figure: Adaptive chromatin remodeling and transcriptional changes of the functional kinome in tumor cells in response to targeted kinase inhibition
